Organism: Mesorhizobium japonicum (strain LMG 29417 / CECT 9101 / MAFF 303099) (Mesorhizobium loti (strain MAFF 303099))

Member: L-rhamnose mutarotase, gene rhaM (mll5702), UniProt Q98B72, EC 5.1.3.32
  alpha-L-rhamnose = beta-L-rhamnose [RHEA:25584]
  Location: Cytoplasm
  Function: Involved in the anomeric conversion of L-rhamnose.
  Evidence for the pathway: by sequence model

Pathway: L-rhamnose metabolism (carbohydrate metabolism) in Mesorhizobium japonicum (strain LMG 29417 / CECT 9101 / MAFF 303099) (Mesorhizobium loti (strain MAFF 303099)).
